Reaction: CO2 + a reduced ferredoxin [iron-sulfur] cluster = an oxidized ferredoxin [iron-sulfur] cluster + formate
Not balanced or not checked.
Compounds:
- CO2 (MNXM13; chebi:16526), CO2, charge 0, SMILES O=C=O
- a reduced ferredoxin [iron-sulfur] cluster (MNXM169; metacycM:Reduced-ferredoxins), Fe2S2*8, charge 1, SMILES [*][*][Fe+2]1([*][*])[S-2][Fe+3]([*][*])([*][*])[S-2]1
- an oxidized ferredoxin [iron-sulfur] cluster (MNXM178; metacycM:Oxidized-ferredoxins), Fe2S2*8, charge 2, SMILES [*][*][Fe+3]1([*][*])[S-2][Fe+3]([*][*])([*][*])[S-2]1
- formate (MNXM39; chebi:15740), CHO2, charge -1, SMILES [H]C(=O)[O-]

The same reaction in each source database:
- ModelSEED: Formate + Oxidizedferredoxin = CO2 + H+ + Reducedferredoxin

Names: Formate oxidoreductase; formate dehydrogenase (cytochrome)
EC numbers: 1.2.2.1 (formate dehydrogenase (cytochrome))
Source identifiers: ModelSEED rxn13775
MetaNetX MNXR137711
